tricosanoyl-CoA + oxidized [electron-transfer flavoprotein] + H(+) = (2E)-tricosenoyl-CoA + reduced [electron-transfer flavoprotein]
Rhea reaction RHEA:48220

Participants:
- tricosanoyl-CoA [tricosanoyl-CoA(4−)]: CHEBI:90118; formula C44H76N7O17P3S, charge -4; SMILES CCCCCCCCCCCCCCCCCCCCCCC(=O)SCCNC(=O)CCNC(=O)[C@H](O)C(C)(C)COP(=O)([O-])OP(=O)([O-])OC[C@H]1O[C@@H](n2cnc3c(N)ncnc32)[C@H](O)[C@@H]1OP(=O)([O-])[O-]
- oxidized [electron-transfer flavoprotein]: GENERIC:10685; reactive part FAD (CHEBI:57692)
- H(+) [hydron]: CHEBI:15378; formula H, charge 1; SMILES [H+]
- (2E)-tricosenoyl-CoA [(2E)-tricosenoyl-CoA(4−)]: CHEBI:90119; formula C44H74N7O17P3S, charge -4; SMILES CCCCCCCCCCCCCCCCCCCC/C=C/C(=O)SCCNC(=O)CCNC(=O)[C@H](O)C(C)(C)COP(=O)([O-])OP(=O)([O-])OC[C@H]1O[C@@H](n2cnc3c(N)ncnc32)[C@H](O)[C@@H]1OP(=O)([O-])[O-]
- reduced [electron-transfer flavoprotein]: GENERIC:10686; reactive part FADH2 (CHEBI:58307)
Reaction SMILES (left to right): CCCCCCCCCCCCCCCCCCCCCCC(=O)SCCNC(=O)CCNC(=O)[C@H](O)C(C)(C)COP(=O)([O-])OP(=O)([O-])OC[C@H]1O[C@@H](N2C=NC3=C2N=CN=C3N)[C@H](O)[C@@H]1OP(=O)([O-])[O-].CC1=CC2=C(C=C1C)N(C[C@H](O)[C@H](O)[C@H](O)COP(=O)([O-])OP(=O)([O-])OC[C@H]1O[C@@H](N3C=NC4=C3N=CN=C4N)[C@H](O)[C@@H]1O)C1=NC(=O)[N-]C(=O)C1=N2.[H+]>>CCCCCCCCCCCCCCCCCCCC/C=C/C(=O)SCCNC(=O)CCNC(=O)[C@H](O)C(C)(C)COP(=O)([O-])OP(=O)([O-])OC[C@H]1O[C@@H](N2C=NC3=C2N=CN=C3N)[C@H](O)[C@@H]1OP(=O)([O-])[O-].CC1=CC2=C(C=C1C)N(C[C@H](O)[C@H](O)[C@H](O)COP(=O)([O-])OP(=O)([O-])OC[C@H]1O[C@@H](N3C=NC4=C3N=CN=C4N)[C@H](O)[C@@H]1O)C1=C(N2)C(=O)NC(=O)N1
Status: approved, chemically balanced.
Gene Ontology function: GO:0017099 very-long-chain fatty acyl-CoA dehydrogenase activity
Specific form of: a very-long-chain 2,3-saturated fatty acyl-CoA + oxidized [electron-transfer flavoprotein] + H(+) = a very-long-chain (2E)-enoyl-CoA + reduced [electron-transfer flavoprotein] (RHEA:19181)

Literature: PMID:21237683
